S-formylglutathione hydrolase
EC 3.1.2.12
Class: Hydrolases > Acting on ester bonds > Thioester hydrolases
Systematic name: S-formylglutathione hydrolase

Reaction
  S-formylglutathione + H2O = glutathione + formate

Reactions in KEGG
  S-Formylglutathione + H2O <=> Formate + Glutathione (R00527)

Substrates
  S-formylglutathione; H2O

Products
  glutathione; formate

Pathways
  Methane metabolism (map00680)
  Metabolic pathways (map01100)
  Microbial metabolism in diverse environments (map01120)

Comment
  Also hydrolyses S-acetylglutathione, but more slowly.

Orthologs
  S-formylglutathione hydrolase (frmB, ESD, K01070): human ESD; budding yeast YJL068C; Arabidopsis SFGH; E. coli frmB, yeiG

History
  EC 3.1.2.12 created 1978

References
  Uotila L. Preparation and assay of glutathione thiol esters. Survey of human liver glutathione thiol esterases. Biochemistry 12:3938-43 (1973) PMID:4200890
  Uotila L and Koivusalo M. Purification and properties of S-formylglutathione hydrolase from human liver. J Biol Chem 249:7664-72 (1974) PMID:4436331
  Harms N et al. S-formylglutathione hydrolase of Paracoccus denitrificans is homologous to human esterase D: a universal pathway for formaldehyde detoxification? J Bacteriol 178:6296-9 (1996) PMID:8892832
